Candidate Homo sapiens genes, from OCR of the figure and alias matching: TNF, IL17RC, TRAF6, TRAF5, TRAF2, TAB2, TAB3, EBP

Caption: The IL-17 receptor complex (IL-17RA/IL-17RC) is ubiquitously expressed and its ligands include IL-17A and IL-17F homodimers, as well as IL-17A/F heterodimers. Ligand-induced IL-17 receptor signaling initiates the recruitment of the essential adaptor molecule Act1, which in turn recruits tumor necrosis factor-R-associated factor 6 (TRAF6), a critical upstream activator of the NF-κB pathway. Specifically, TRAF6 recruits the kinase TAK1 and its binding partners TAB2 and TAB3 leading to activation of the inhibitor of NF-κB kinase (IKK) complex and thereby to induction of NF-κB translocation. It is uncertain whether TRAF6 is also required for the activation of mitogen-activated protein kinases (MAPKs) that link IL-17 receptor signaling to activation of the transcription factor activator protein-1. Interleukin-17 receptor activation also induces the recruitment of the IKK-related kinase IKKi to the IL-17 receptor–Act1 complex. IKKi phosphorylates Act1 generating a docking site for recruitment of TRAF2 and TRAF5. The resulting Act1-TRAF2-TRAF6 complex sequesters splicing factor SF2 resulting in mRNA stabilization of target genes (e.g., chemokines). Another important transcription factor activated downstream of Act1 is CCAAT/enhancer-binding protein (C/EBP). The activation of NF-κB, transcription factor activator protein-1, and C/EBP (C/EBPβ and C/EBPδ) leads to the induction of genes encoding for inflammatory mediators and neutrophil-specific CXC chemokines (e.g., CXCL8), antimicrobial peptides, and the osteoclastogenic factor RANKL. Tumor necrosis factor signaling can synergize with IL-17 signaling through C/EBP to amplify inflammatory mediators such as IL-6 and CXCL8. Drawn on the basis of information from several sources (, , , ).
Paper: Basic biology and role of interleukin-17 in immunity and inflammation. Camille Zenobia, et al. Periodontol 2000. ;69(1):142-159. PMC4530463, F1
Pathway figure: Basic biology and role of interleukin-17 in immunity and inflammation
